PSEN1 (Homo sapiens): relations recorded in PhosphoSitePlus

PSEN1 has its phosphorylation controlled by CDK5 [PMID 12056836, 20456003]; GSK3B [PMID 11104755, 17360711, 17389597, 22496350]; MAPK9 [PMID 18667537].